fructan beta-fructosidase (EC 3.2.1.80): catalytic mechanism

Exo-inulase from Aspergillus awamori (a fungus) is a member of the glycoside hydrolase family 32. It catalyses the hydrolysis of terminal, non-reducing 2,1- and 2,6-linked beta-D-fructofuranose residues in fructans. Fructans are used as food storage for some plant species, and exo-inulase is involved in their breakdown into fructose.
Reference protein: Extracellular exo-inulinase, inu1 (Q96TU3) of Aspergillus awamori (Black koji mold)
Reaction: water (CHEBI:15377) + Levanbiose (CHEBI:6435) => D-fructofuranose (CHEBI:37721) + D-fructofuranose (CHEBI:37721)

Catalytic residues:
- Asp41 (Asp41 in PDB 1y9m chain A, CATH 2.115.10.20): covalently attached, nucleofuge, nucleophile
- Glu241 (Glu241 in PDB 1y9m chain A, CATH 2.115.10.20): activator, increase nucleophilicity, promote heterolysis, proton acceptor, proton donor

Mechanism proposal 1 (rating 3 of 3): Exo-inulase catalyses a double displacement mechanism, resulting in retention of configuration. Asp 41 acts as a nucleophile, attacking the carbon atom of the glycosidic bond. As the glycosidic bond is broken, Glu 241 acts as a general acid by donating a proton to the leaving group oxygen atom. Glu 241 then acts as a general base, deprotonating a water molecule, and activating it for nucleophilic attack on the carbon atom. As HO- nucleophilically attacks, Asp 41 is the leaving group.
Step 1. Asp41 performs a nucleophilic attack on the glycosidic bond, while Glu241 protonates the leaving group. This leads to the formation of an enzyme-substrate intermediate.
Step 2. Glu241 activates a water molecule which hydrolyses the intermediate.
Chemical components: intermediate terminated, overall product formed, bimolecular nucleophilic substitution, hydrolysis, overall reactant used, intermediate formation, proton transfer
References: Crystal Structure of Exo-inulinase from Aspergillus awamori: The Enzyme Fold and Structural Determinants of Substrate Recognition (PMID:15522299); First crystal structure of an endo-inulinase, INU2, from Aspergillus ficuum: discovery of an extra-pocket in the catalytic domain responsible for its endo-activity. (PMID:22750808); doi:10.1080/10242422.2016.1196486
